A human disease entry

[Genes]
- AP1G1 (adaptor related protein complex 1 subunit gamma 1)

Name of this disease: Usmani-Riazuddin syndrome
KEGG disease H02692
Category: Nervous system disease

Usmani-Riazuddin syndrome is a neurodevelopmental disorder with developmental delay, intellectual disability, and epilepsy. It has been reported that mutations in AP1G1 cause this disease. AP1G1 encodes gamma-1 subunit of adaptor-related protein complex 1. Adaptor protein (AP) complexes mediate selective intracellular vesicular trafficking and polarized localization of somatodendritic proteins in neurons.

[Classification]
- Human diseases in ICD-11 classification > 06 Mental, behavioural or neurodevelopmental disorders > Neurodevelopmental disorders > 6A0Y  Other specified neurodevelopmental disorders

[Cross-references]
- ICD-11: 6A0Y
- OMIM: 619467 619548

[References]
- Usmani MA et al. De novo and bi-allelic variants in AP1G1 cause neurodevelopmental disorder with developmental delay, intellectual disability, and epilepsy. Am J Hum Genet 108:1330-1341 (2021) doi:10.1016/j.ajhg.2021.05.007
